Pathway figure: Synthesis pathway of cardiolipin from lysophosphatidylcholine and lysophosphatidic acid
Paper: Low plasma lysophosphatidylcholines are associated with impaired mitochondrial oxidative capacity in adults in the Baltimore Longitudinal Study of Aging. Richard D. Semba, et al. Aging Cell. 2019 Apr;18(2):e12915. PMC6413748, F3
Text mining of the figure suggests these Homo sapiens genes: LCAT, ACY1, PGP, PTPMT1
Text mining of the figure suggests these Mus musculus genes: Lcat, Acy1, Pgp, H20, Ptpmt1, Mp

Caption: Synthesis pathway of cardiolipin from lysophosphatidylcholine and lysophosphatidic acid. AGPAT, acylglycerol‐3‐phosphate acyltransferase; ATX, autotaxin; CLS1, cardiolipin synthase; CDP, cytidine diphosphate; CDS, CDP‐diacylglycerol synthase; CMP, cytidine monophosphate; CTP, cytidine triphosphate; EL, endothelial lipase; GPAT, glycerol‐3‐phosphate acyltransferase; LCAT, phosphatidylcholine‐sterol acyltransferase; PTPMT1, phosphatidylglycerophosphate and protein‐tyrosine phosphatase 1; PGP synthase, phosphatidylglycerophosphate synthase; PLA2, phospholipase A2; PPi, pyrophosphate; TAZ, tafazzin
